Organism: Canis lupus familiaris
Assembly: Heterotrimer

Components:
1. COL5A1 (UniProt A0A8I3NPQ5), 2 copies
2. COL5A2 (UniProt A0A8I3PPP2), 1 copy

Evidence: biological system reconstruction evidence based on inference from background scientific knowledge used in manual assertion (ECO:0005547)
References: PMID 1916105, PMID 17876790, PMID 37158802, PMID 29853175

Complex: Collagen type V trimer variant 1
Complex Portal accession: CPX-4116
Also called: Type V collagen variant 1

Form the fibrils of tendon, ligaments and bones, also present in skin. In bones the fibrils are mineralized with calcium hydroxyapatite.

Properties: Triple-helices consisting of about 1000 amino acids per chain forming a coiled coil structure. Each polypeptide forms a left-handed helix in which every third residue, glycine, comes into the centre of the superhelix. Propeptides (telopeptides) at both ends of the molecular precursor undergo highly complex fibrillogenesis but a significant globular region remains uncleaved. Type V collagens are located within heterotypic fibrils and might actually constitute the core of fibrils.

Gene Ontology: collagen type V trimer (GO:0005588); collagen fibril organization (GO:0030199); extracellular matrix structural constituent (GO:0005201)